Pathway figure: When oxidative stress increases during exercise, IKBA is phosphorylated, and an released activated NFKB that entered into the nucleus, which increases production of pro-inflammatory cytokines and chemokine expression
Paper: The Immunomodulatory Effects of Sulforaphane in Exercise-Induced Inflammation and Oxidative Stress: A Prospective Nutraceutical. Ruheea Taskin Ruhee, et al. Int J Mol Sci. 2024 Feb;25(3). PMC10855658, F2
Possible Homo sapiens genes, matched automatically to the figure's text: CD40, ARHGEF7, ASCC1, H3P40, RELA, SYT1, GORASP1, WNK1, NFKB1, SFN, REXO2, IL6, TNF

Caption: When oxidative stress increases during exercise, IκBα is phosphorylated, and an released activated NF-κB that entered into the nucleus, which increases production of pro-inflammatory cytokines and chemokine expression. SFN intervention improves exercise performance by reducing reactive oxygen species, inflammatory cytokines, and chemokines, as well as inactivated NF-ĸB signaling pathway
